DUMP biosynthesis in Methanocaldococcus jannaschii (strain ATCC 43067 / DSM 2661 / JAL-1 / JCM 10045 / NBRC 100440) (Methanococcus jannaschii)

Class: Pyrimidine metabolism

Sub-pathway: dUMP from dCTP
Step 1 of 1: dCTP deaminase, dUMP-forming, gene dcd (MJ0430), UniProt Q57872, EC 3.5.4.30
  dCTP + 2 H2O = dUMP + NH4(+) + diphosphate [RHEA:19205] PMID:12538648, PMID:12670946
  Cofactors: Mg(2+)
  Regulation: Inhibited by dTTP.
  Evidence for the pathway: by sequence model

Sub-pathway: dUMP from dCTP (dUTP route)
Step 2 of 2: Deoxyuridine 5'-triphosphate nucleotidohydrolase, gene dut (MJ1102), UniProt Q58502, EC 3.6.1.23
  dUTP + H2O = dUMP + diphosphate + H(+) [RHEA:10248] PMID:12538648, PMID:12670946
  Evidence for the pathway: experimental (PMID:12538648, PMID:12670946)
